# ADRB2-EIF2S2 complex

Organism: Homo sapiens
Source: CORUM
Cell line: HEK293 cells
Purification: coimmunoprecipitation; fluorescence microscopy
Reference: PMID 9235896

Beta2-adrenergic receptors and eIF-2Balpha co-localized exclusively in regions of the plasma membrane that are in contact with the extracellular medium, but failed to associate with membranes making cell-cell contacts (PMID: 9235896).

Subunits (2):
- ADRB2 (adrenoceptor beta 2): Beta-2 adrenergic receptor
- EIF2S2 (eukaryotic translation initiation factor 2 subunit beta): Eukaryotic translation initiation factor 2 subunit 2

Functions: plasma membrane; G protein-coupled receptor signaling pathway; regulation of adenylate cyclase activity; adrenergic receptor signaling pathway
